SH3TC1 (Homo sapiens): relations recorded in Comparative Toxicogenomics Database

SH3TC1 is affected by Rosiglitazone [PMID 25596134]; S-(1,2-dichlorovinyl)-L-cysteine [PMID 35811015]; Zinc deficiency [PMID 18593933]; adefovir pivoxil [PMID 25596134]; benzo[a]pyrene [PMID 27901495, 30157460]; benzo[e]pyrene [PMID 30157460]; bisphenol A [PMID 25181051, 30903817, 31601247]; butan-1-ol [PMID 29432896]; cadmium dichloride [PMID 25596134]; calcitriol [PMID 16002434, 21592394]; chloroacetaldehyde [PMID 25596134]; cidofovir anhydrous [PMID 25596134]; cisplatin [PMID 27594783]; clothianidin [PMID 29044138]; copper(II) sulfate [PMID 19549813]; cyclosporin A [PMID 20106945, 21632981, 25562108, 25596134, 27989131]; dioxygen [PMID 25596134]; fenofibrate [PMID 25596134]; formaldehyde [PMID 27664576]; hydroquinone [PMID 31256213]; ibuprofen [PMID 25596134]; ifosfamide [PMID 25596134]; leflunomide [PMID 28988120]; lipopolysaccharide [PMID 35811015]; methapyrilene [PMID 30157460].
SH3TC1 is affected by nickel atom [PMID 24768652, 25583101]; propanal [PMID 26079696]; prothioconazole [PMID 35048155]; sodium arsenite [PMID 34032870]; sunitinib [PMID 31533062]; testosterone [PMID 21592394]; urethane [PMID 28818685]; valproic acid [PMID 28001369, 29154799].